MNXR130176: unspecific monooxygenase

Reaction: Hydroxylated stearic acid + NADP(+) + H2O = octadecanoate + O2 + NADPH
Not balanced or not checked.
Compounds:
- Hydroxylated stearic acid (MNXM167966; sabiorkM:26109)
- NADP(+) (MNXM5; chebi:58349), C21H25N7O17P3, charge -3, SMILES NC(=O)C1=CC=C[N+]([C@@H]2O[C@H](COP(=O)([O-])OP(=O)([O-])OC[C@H]3O[C@@H](N4C=NC5=C4N=CN=C5N)[C@H](OP(=O)([O-])[O-])[C@@H]3O)[C@@H](O)[C@H]2O)=C1
- H2O (WATER; mnx:WATER), H2O, charge 0, SMILES [H]O[H]
- octadecanoate (MNXM236; chebi:25629), C18H35O2, charge -1, SMILES CCCCCCCCCCCCCCCCCC(=O)[O-]
- O2 (MNXM735438; chebi:15379), O2, charge 0, SMILES O=O
- NADPH (MNXM738702; chebi:57783), C21H26N7O17P3, charge -4, SMILES NC(=O)C1=CN([C@@H]2O[C@H](COP(=O)([O-])OP(=O)([O-])OC[C@H]3O[C@@H](N4C=NC5=C4N=CN=C5N)[C@H](OP(=O)([O-])[O-])[C@@H]3O)[C@@H](O)[C@H]2O)C=CC1
EC numbers: 1.14.14.1 (unspecific monooxygenase)

The same reaction in each source database:
- SABIO-RK 10948: H+ + NADPH + O2 + Stearate = H2O + NADP+ + Hydroxylated stearic acid
